2-methoxyidazoxan
Mus musculus, Comparative Toxicogenomics Database, MeSH C058525

Interactions in context:
- ADRA2C affects the susceptibility to 2-methoxyidazoxan (PMID 10336518)
